Organism: Glycine max (Soybean) (Glycine hispida)

Sub-pathway: trans-4-coumarate from trans-cinnamate
Step 1 of 1: Trans-cinnamate 4-monooxygenase, gene CYP73A11, UniProt Q42797, EC 1.14.14.91
  (E)-cinnamate + reduced [NADPH--hemoprotein reductase] + O2 = (E)-4-coumarate + oxidized [NADPH--hemoprotein reductase] + H2O + H(+) [RHEA:10608]
  Cofactors: heme
  Location: Membrane; Single-pass membrane protein
  Function: Catalyzes the first oxidative step of the phenylpropanoid pathway in higher plants by transforming trans-cinnamate into p-coumarate (By similarity). The compounds formed by this pathway are essential components for lignification, pollination, and defense against ultraviolet light, predators and pathogens (By similarity).
  Evidence for the pathway: curator inference

Pathway: trans-4-coumarate biosynthesis (phenylpropanoid metabolism) in Glycine max (Soybean) (Glycine hispida).
